Curated chemical-gene interactions, Comparative Toxicogenomics Database
Organism: Mus musculus

Effects on cell and tissue processes:
- the compound results in increased membrane lipid catabolic process, in Kidney Cortex (PMID 12087566)
- the compound results in increased membrane lipid catabolic process, in Kidney Tubules, Proximal (PMID 12087566)

Compound: Ferric Oxide, Saccharated (MeSH D000077605)
